IFT81: pathway-derived functional interactions
Reactome functional interaction network. Organism: Homo sapiens.

IFT81 is functionally linked, without direction, to [same complex, shared input] CLUAP1, DYNC2H1, DYNC2I1, DYNC2I2, DYNC2LI1, DYNLL1, DYNLL2, DYNLRB1, DYNLRB2, IFT122, IFT140, IFT172, IFT20, IFT22, IFT25, IFT27, IFT43, IFT46, IFT52, IFT56, IFT57, IFT70B, IFT74, IFT80, IFT88, KIF3A, KIF3B, KIF3C, KIFAP3, TRAF3IP1, TTC21B, WDR19, WDR35.